Brain pericyte biology: from physiopathological mechanisms to potential therapeutic applications in ischemic stroke
Brain pericyte biology: from physiopathological mechanisms to potential therapeutic applications in ischemic stroke. Jiaqi Fu, et al. Front Cell Neurosci. 2023;17:1267785. PMC10536258, F2

Factors that impact the contractile characteristics of cerebrovascular pericytes. (1) Ca2+: the increase in the rate of glycogenolysis decomposition and ATP production leads to the increase in the concentration of intracellular calcium ion and subsequent pericyte contraction; (2) reactive oxygen species: hypoxia, hyperglycemia, hydrogen peroxide, and radiation can result in the increase in intracellular reactive oxygen species, through which the concentration of calcium ion is increased and subsequently pericytes contract; (3) regulatory factors: endothelin-1 induces contraction by acting on its type-A receptor, while CNP can inhibit endothelin-1-induced contraction through the GC-B/cGMP signaling pathway; (4) membrane proteins: inhibition of α-smooth muscle actin expression could prevent contraction, GPR39 knockout results in pericyte contraction; (5) other mediators: SARS virus infection induces pericyte contraction by interacting with cell surface membrane proteins. Abbreviated specification: A2AR-A2A receptors; GP: glycogen phosphorylase; GDE: glycogen debranching enzyme; Glc-1-p: glucose 1- (dihydrogen phosphate); Glc-6-p: glucose 6- (dihydrogen phosphate); Glc: Glucose; ROS: reactive oxygen species; CNP: C-type natriuretic peptide; NPR-B(GC-B): natriuretic peptide receptor-B (Guanylate cyclase B); EDNT: endothelin-1; EDNRA: endothelin Receptor Type A; GTP: Guanosine triphosphate; cGMP: cyclic guanosine monophosphate; cGKI: cGMP-dependent protein kinase I; PDE3A: Phosphodiesterase 3A; cAMP: Cyclic Adenosine Monophosphate; GPR39: G protein-coupled receptor 39; α-SMA: Alpha-smooth muscle actin; mTOR: Mammalian target of rapamycin; ACE2: Angiotensin-Converting Enzyme 2.

Candidate Homo sapiens genes, from OCR of the figure and alias matching: CNP, GPR39, MTOR
